dTDP-4-oxo-2,3,6-trideoxy-D-glucose (cpd18015) in ModelSEED biochemistry

formula C16H22N2O13P2, charge -2; SMILES Cc1cn([C@H]2C[C@H](O)[C@@H](COP(=O)([O-])OP(=O)([O-])O[C@@H]3CCC(=O)[C@@H](C)O3)O2)c(=O)[nH]c1=O; InChIKey YINKRXMSCURQIS-RHZHCTOVSA-L

Synonyms: 5'-O-{[({[(2R,6R)-6-methyl-5-oxooxan-2-yl]oxy}phosphinato)oxy]phosphinato}thymidine; dTDP-4-dehydro-2,3,6-trideoxy-alpha-D-glucopyranose(2-); dTDP-4-dehydro-2,3,6-trideoxy-alpha-D-hexopyranose; dTDP-[(2R,6R)-tetrahydro-6-methyl-5-oxo-2H-pyran-2-yl] ester

KEGG C18032; MetaCyc CPD-13382; ChEBI 90944

Formed in:
- 2 H+ + dTDP-4-oxo-2,6-dideoxy-alpha-D-glucose + 2 Reduced-ferredoxins <=> H2O + dTDP-4-oxo-2,3,6-trideoxy-D-glucose + 2 Oxidized-ferredoxins (rxn45267, EC 4.2.1.164)
- 2 H+ + dTDP-4-oxo-2,6-dideoxy-alpha-D-glucose + 2 reduced [2Fe-2S]-[ferredoxin] <=> H2O + dTDP-4-oxo-2,3,6-trideoxy-D-glucose + 2 oxidized [2Fe-2S]-[ferredoxin] (rxn52753)
- dTDP-4-oxo-2,6-dideoxy-alpha-D-glucose + Reduced flavodoxin <=> H2O + H+ + Oxidized flavodoxin + dTDP-4-oxo-2,3,6-trideoxy-D-glucose (rxn52769)
Consumed in:
- dTDP-4-oxo-2,3,6-trideoxy-D-glucose => dTDP-4-oxo-2,6-dideoxy-alpha-D-glucose (rxn15871)
- L-Glutamate + dTDP-4-oxo-2,3,6-trideoxy-D-glucose <=> 2-Oxoglutarate + dTDP-4-amino-2,3,4,6-tetradeoxy-D-glucose (rxn15872, EC 2.6.1.-, 2.6.1.110)